LRRFIP1 (LRR binding FLII interacting protein 1)
Homo sapiens, OmniPath curated transcription factor targets

Targets, with the resources that list them (2):
- EGFR (epidermal growth factor receptor): CollecTRI, ExTRI, SIGNOR, TRRUST; PMID 14522076, 21140450, 9506991
- TNF (tumor necrosis factor): CollecTRI, ExTRI, HTRI, HTRIdb, TRRUST; PMID 16199883, 24567534
